Gilteritinib (USAN/INN)
KEGG drug D10709

## Properties
* Formula: C29H44N8O3
* Exact mass: 552.3536
* Mol weight: 552.71

## Efficacy
* Antineoplastic, Receptor tyrosine kinase inhibitor

## Targets
* FLT3 (CD135)

## Pathways of the targets
* Pathways in cancer (hsa05200)

## Metabolism
* Enzyme: CYP3A4
* Transporter: ABCB1

## Class
* Antineoplastic
* DG01918  Tyrosine kinase inhibitor
* DG01917  Receptor tyrosine kinase inhibitor
* Metabolizing enzyme substrate
* DG01633  CYP3A/CYP3A4 substrate
* DG02913  CYP3A4 substrate
* Transporter substrate
* DG01665  ABCB1 substrate

## Classification
* Anatomical Therapeutic Chemical (ATC) classification > L ANTINEOPLASTIC AND IMMUNOMODULATING AGENTS > L01 ANTINEOPLASTIC AGENTS > L01E PROTEIN KINASE INHIBITORS > L01EX Other protein kinase inhibitors > L01EX13 Gilteritinib
* Drug groups > Antineoplastic > DG01918  Tyrosine kinase inhibitor > DG01917  Receptor tyrosine kinase inhibitor > DG01948  Gilteritinib
* Drug groups > Metabolizing enzyme substrate > DG01633  CYP3A/CYP3A4 substrate > DG02913  CYP3A4 substrate > DG01948  Gilteritinib
* Drug groups > Transporter substrate > DG01665  ABCB1 substrate > DG01948  Gilteritinib
* Target-based classification of drugs > Protein kinases > Receptor tyrosine kinases (RTK) > PDGFR family > FLT3 (CD135)
* Drug metabolizing enzymes and transporters [br08309.html] > Drug metabolizing enzymes
* Drug metabolizing enzymes and transporters [br08309.html] > Drug transporters

## Comment
* Treatment of acute myeloid leukemia
* ATC code: L01EX13
* Chemical structure group: DG01948
* Product (DG01948): D10800<JP/US>

## Cross-references
* CAS: 1254053-43-4
* PubChem: 254741670
* PDB-CCD: C6F[PDBj]
